Organism: Homo sapiens
Source: CSPA celltype, cell type

Members (254):
ABCC5, ACP2, ACVR1, ADAM10, ADAM22, ADCY3, ADCY9, ADGRE2, ADGRE5, ADGRF1, ALCAM, ANO6, ANO9, APLP1, ATG9A, ATP1B3, ATP6AP1, ATP6V0A2, B3GNT2, BIRC6, BMPR2, BSG, BST2, BTN2A1, C1orf159, CACNA2D1, CCR4, CCR7, CD109, CD151, CD200R1, CD274, CD276, CD37, CD40, CD44, CD46, CD47, CD55, CD58, CD59, CD63, CD74, CD80, CD82, CD83, CD86, CEMIP2, CERS2, CLDND1
CLPTM1, CLPTM1L, CLU, CNNM4, CNTNAP1, COL6A5, CRLF2, CTNS, DCBLD1, DPP4, ECE1, EMB, EMC1, EMP3, ENTPD1, ENTREP3, EOGT, EPHB1, ERO1A, F5, FAM171A1, FAM234A, FAS, FGFR1, FGFRL1, GAPDH, GBA1, GDPD5, GFAP, GGT1, GNPTAB, GOLM2, GPR155, GUSB, HHLA2, HLA-DPA1, HLA-DPB1, HLA-DQB1, HLA-DQB2, HLA-DRA, HLA-DRB3, HLA-DRB5, HLA-E, HS2ST1, HSP90B1, HYOU1, ICAM1, ICAM2, ICAM3, IFNAR1
IFNAR2, IFNGR1, IGSF3, IGSF8, IL10RA, IL10RB, IL13RA1, IL18R1, IL1R2, IL27RA, IL2RA, IL2RG, IL3RA, IL4I1, IL4R, ITGA3, ITGA6, ITGAM, ITGAV, ITGB1, ITPR1, JAM2, LAIR1, LAMP1, LAMP2, LAMP3, LDLR, LILRB1, LMAN2, LMBRD1, LMF2, LNPEP, LRRC4B, LRRC8A, LTB, LY75, M6PR, MCAM, MFGE8, MICA, MPZL1, MRC2, NECTIN1, NEO1, NOTCH1, NPC1, NPTN, NTRK1, NUP210, PA2G4
PACC1, PDCD1LG2, PDE4B, PIGT, PKM, PLD3, PLOD1, PLTP, PLXNA1, PLXNB1, PLXNB2, PLXNC1, PPM1L, PRF1, PRNP, PTGER3, PTK7, PTPRC, PTPRF, PTPRJ, PTPRK, PVR, RCN1, RPL35, RPL35A, RTN4, RYK, S1PR4, SCARB1, SCARB2, SEL1L, SEMA4B, SEMA4C, SEMA4D, SERPINF1, SERPINH1, SLAMF1, SLAMF6, SLC12A2, SLC12A9, SLC19A1, SLC19A2, SLC1A4, SLC1A5, SLC22A4, SLC22A5, SLC26A2, SLC29A1, SLC2A1, SLC2A5
SLC2A9, SLC39A14, SLC39A6, SLC3A2, SLC44A1, SLC44A2, SLC46A1, SLC4A7, SLC7A1, SLC9A1, SLC9A7, SLIT3, SPPL2B, SSR1, SSR2, ST3GAL1, STIM1, STT3A, STT3B, SUSD1, TENM2, TENM3, TENM4, TFRC, TGFB1, TGFBR3, THBS1, THSD1, THY1, TIMP1, TM2D1, TM9SF1, TM9SF3, TMED4, TMED9, TMEM245, TMEM259, TMEM30A, TMEM87A, TMEM87B, TMX3, TNFRSF11A, TNFRSF8, TNFRSF9, TRHR, TSPAN15, TSPAN3, TXNDC15, TYRO3, ULBP2
VASN, VCAM1, VIM, VTN

Category: HDLM2